L-arginine biosynthesis in Zea mays (Maize)

Class: Amino-acid biosynthesis

Sub-pathway: L-ornithine and N-acetyl-L-glutamate from L-glutamate and N(2)-acetyl-L-ornithine (cyclic)
Step 1 of 1: Arginine biosynthesis bifunctional protein ArgJ, chloroplastic, UniProt C0PF72, EC 2.3.1.35, 2.3.1.1
  N(2)-acetyl-L-ornithine + L-glutamate = N-acetyl-L-glutamate + L-ornithine [RHEA:15349]
  L-glutamate + acetyl-CoA = N-acetyl-L-glutamate + CoA + H(+) [RHEA:24292]
  Location: Plastid, chloroplast
  Function: Catalyzes two activities which are involved in the cyclic version of arginine biosynthesis: the synthesis of acetylglutamate from glutamate and acetyl-CoA, and of ornithine by transacetylation between acetylornithine and glutamate.
  Evidence for the pathway: by sequence model

Sub-pathway: N(2)-acetyl-L-ornithine from L-glutamate
Step 1 of 4: Arginine biosynthesis bifunctional protein ArgJ, chloroplastic, UniProt C0PF72, EC 2.3.1.35, 2.3.1.1
  N(2)-acetyl-L-ornithine + L-glutamate = N-acetyl-L-glutamate + L-ornithine [RHEA:15349]
  L-glutamate + acetyl-CoA = N-acetyl-L-glutamate + CoA + H(+) [RHEA:24292]
  Location: Plastid, chloroplast
  Function: Catalyzes two activities which are involved in the cyclic version of arginine biosynthesis: the synthesis of acetylglutamate from glutamate and acetyl-CoA, and of ornithine by transacetylation between acetylornithine and glutamate.
  Evidence for the pathway: by sequence model
